Pulsatile GnRH secretion: Roles of G protein-coupled receptors, second messengers and ion channels
Pulsatile GnRH secretion: Roles of G protein-coupled receptors, second messengers and ion channels. Lazar Z. Krsmanovic, et al. Mol Cell Endocrinol. ;314(2):158. PMC2815227, Figure 1

In addition to the GnRH receptor, RT-PCR analysis of RNA isolated from cultured GT1-7 neurons revealed the expression of mRNA for 5-HT2 Gq-coupled receptors, Gs-coupled 5- HT4 and 5-HT-7 receptors and 5-HT1A Gi-coupled receptors. In electrophysiological studies, activation of 5-HT2 receptors in hypothalamic GnRH neurons with the specific receptor agonist significantly increased the frequency of AP firing. This was associated with membrane depolarization, increased [Ca2+]i, and transient stimulation of GnRH secretion. The spontaneous electrical activity of hypothalamic GnRH neurons also increased during treatment with a 5-HT4 receptor agonist. The increase in spontaneous AP firing was associated with increased bursting activity and the appearance of lower-amplitude broad APs. Selective activation of 5-HT4 receptors in GT1-7 neurons increased cAMP production in a dose-dependent manner, and caused a robust and sustained increase in GnRH secretion during perifusion studies. In contrast, treatment of identified hypothalamic GnRH neurons with a 5-HT1A receptor agonist caused pronounced inhibition of spontaneous AP firing. In GT1-7 neurons, treatment with the selective 5-HT1A receptor agonist activated the Gi-mediated AC/cAMP-inhibitory signaling pathway. This response was prevented by PTX, consistent with coupling to an inhibitory Gi protein. The resulting decrease in cAMP production was associated with marked inhibition of pulsatile GnRH release. VSCC, voltage-sensitive calcium channels; ACI, calcium-dependent adenylyl cyclase type I; CNG, cyclic nucleotide gated channels; GIRK, G protein-activated inwardly rectifying potassium channels. Green and red lines indicate stimulatory and inhibitory actions, respectively.

Text mining of the figure suggests these Homo sapiens genes: PLCB4, PLCB3, PLCB2, PLCZ1, PLCG2, PLCG1, GNAO1, PLCB1, PLCD1, PLCD3, PLCE1, PLCD4, GNRH1
